Regulon: TPP regulon
Species: Acidovorax sp. JS42
Database: RegPrecise 3
Biological process: Thiamine biosynthesis
Effector: Thiamine pyrophosphate
Regulator family: RF00059
Regulog: TPP - Comamonadaceae
Regulator type: RNA regulatory element
Size: 5 genes in 2 operons
Method: comparative genomics reconstruction; positions are relative to the first gene's start codon

Regulated operons:
- thiO-thiS-thiG-thiE. Element: ACGGACGAAACAGGG... at -184 (score 53.3). Genes: thiO (Ajs_1786): Glycine oxidase ThiO (EC 1.4.3.19); thiS (Ajs_1785): Sulfur carrier protein ThiS; thiG (Ajs_1784): Thiazole biosynthesis protein ThiG; thiE (Ajs_1783): Thiamin-phosphate pyrophosphorylase (EC 2.5.1.3).
- thiC. Element: CGGCCCCGCTCCGGG... at -212 (score 54.8). Genes: thiC (Ajs_3661): Thiamin biosynthesis protein ThiC.
